MNXR143212: Methylene fatty acyl phospholipid synthase (yeast specific)

Reaction: 100 S-adenosyl-L-homocysteine + Phosphatidyl N dimethylethanolamine = 100 S-adenosyl-L-methionine + Phosphatidyl N methylethanolamine (yeast specific)
Not balanced or not checked.
Compounds:
- S-adenosyl-L-homocysteine (MNXM1102167; chebi:57856), C14H20N6O5S, charge 0, SMILES NC1=NC=NC2=C1N=CN2[C@@H]1O[C@H](CSCC[C@H]([NH3+])C(=O)[O-])[C@@H](O)[C@H]1O
- Phosphatidyl N dimethylethanolamine (MNXM739990; biggM:ptd2meeta_SC)
- S-adenosyl-L-methionine (MNXM1363767; chebi:59789), C15H23N6O5S, charge 1, SMILES C[S+](CC[C@H]([NH3+])C(=O)[O-])C[C@H]1O[C@@H](N2C=NC3=C2N=CN=C3N)[C@H](O)[C@@H]1O
- Phosphatidyl N methylethanolamine (yeast specific) (MNXM92559; biggM:ptdmeeta_SC)

The same reaction in each source database:
- BiGG MFAPS_SC (Methylene fatty acyl phospholipid synthase (yeast specific)): S-Adenosyl-L-homocysteine + H+ + 0.01 Phosphatidyl N dimethylethanolamine C3940H7644N100O800P100 = S-Adenosyl-L-methionine + 0.01 Phosphatidyl N methylethanolamine  yeast specific C3840H7444N100O800P100
